Peptidoglycan biosynthesis in Brucella melitensis biotype 1 (strain ATCC 23456 / CCUG 17765 / NCTC 10094 / 16M)

Class: Cell wall biogenesis

Member: D-alanine--D-alanine ligase A, gene ddlA (BMEI0727), UniProt Q8YHR9, EC 6.3.2.4
  2 D-alanine + ATP = D-alanyl-D-alanine + ADP + phosphate + H(+) [RHEA:11224]
  Cofactors: Mg(2+), Mn(2+)
  Location: Cytoplasm
  Function: Cell wall formation.
  Evidence for the pathway: by sequence model
Member: D-alanine--D-alanine ligase B, gene ddlB (BMEI0582), UniProt Q8YI63, EC 6.3.2.4
  2 D-alanine + ATP = D-alanyl-D-alanine + ADP + phosphate + H(+) [RHEA:11224]
  Cofactors: Mg(2+), Mn(2+)
  Location: Cytoplasm
  Evidence for the pathway: by sequence model
Member: Phospho-N-acetylmuramoyl-pentapeptide-transferase, gene mraY (BMEI0576), UniProt P64255, EC 2.7.8.13
  UDP-N-acetyl-alpha-D-muramoyl-L-alanyl-gamma-D-glutamyl-meso-2,6-diaminopimeloyl-D-alanyl-D-alanine + di-trans,octa-cis-undecaprenyl phosphate = di-trans,octa-cis-undecaprenyl diphospho-N-acetyl-alpha-D-muramoyl-L-alanyl-D-glutamyl-meso-2,6-diaminopimeloyl-D-alanyl-D-alanine + UMP [RHEA:28386]
  Cofactors: Mg(2+)
  Location: Cell inner membrane; Multi-pass membrane protein
  Evidence for the pathway: by sequence model
Member: Biosynthetic peptidoglycan transglycosylase, gene mtgA (BMEI0271), UniProt Q8YJ15, EC 2.4.99.28
  [GlcNAc-(1->4)-Mur2Ac(oyl-L-Ala-gamma-D-Glu-L-Lys-D-Ala-D-Ala)](n)-di-trans,octa-cis-undecaprenyl diphosphate + beta-D-GlcNAc-(1->4)-Mur2Ac(oyl-L-Ala-gamma-D-Glu-L-Lys-D-Ala-D-Ala)-di-trans,octa-cis-undecaprenyl diphosphate = [GlcNAc-(1->4)-Mur2Ac(oyl-L-Ala-gamma-D-Glu-L-Lys-D-Ala-D-Ala)](n+1)-di-trans,octa-cis-undecaprenyl diphosphate + di-trans,octa-cis-undecaprenyl diphosphate + H(+) [RHEA:23708]
  Location: Cell inner membrane; Single-pass membrane protein
  Evidence for the pathway: by sequence model
Member: UDP-N-acetylglucosamine 1-carboxyvinyltransferase, gene murA (BMEI1666), UniProt P65452, EC 2.5.1.7
  phosphoenolpyruvate + UDP-N-acetyl-alpha-D-glucosamine = UDP-N-acetyl-3-O-(1-carboxyvinyl)-alpha-D-glucosamine + phosphate [RHEA:18681]
  Location: Cytoplasm
  Function: Cell wall formation. Adds enolpyruvyl to UDP-N-acetylglucosamine.
  Evidence for the pathway: by sequence model
Member: UDP-N-acetylenolpyruvoylglucosamine reductase, gene murB (BMEI0581), UniProt Q8YI64, EC 1.3.1.98
  UDP-N-acetyl-alpha-D-muramate + NADP(+) = UDP-N-acetyl-3-O-(1-carboxyvinyl)-alpha-D-glucosamine + NADPH + H(+) [RHEA:12248]
  Cofactors: FAD
  Location: Cytoplasm
  Function: Cell wall formation.
  Evidence for the pathway: by sequence model
Member: UDP-N-acetylmuramate--L-alanine ligase, gene murC (BMEI0580), UniProt P65468, EC 6.3.2.8
  UDP-N-acetyl-alpha-D-muramate + L-alanine + ATP = UDP-N-acetyl-alpha-D-muramoyl-L-alanine + ADP + phosphate + H(+) [RHEA:23372]
  Location: Cytoplasm
  Function: Cell wall formation.
  Evidence for the pathway: by sequence model
Member: UDP-N-acetylmuramoylalanine--D-glutamate ligase, gene murD (BMEI0577), UniProt Q8YI68, EC 6.3.2.9
  UDP-N-acetyl-alpha-D-muramoyl-L-alanine + D-glutamate + ATP = UDP-N-acetyl-alpha-D-muramoyl-L-alanyl-D-glutamate + ADP + phosphate + H(+) [RHEA:16429]
  Location: Cytoplasm
  Evidence for the pathway: by sequence model
Member: UDP-N-acetylmuramoyl-L-alanyl-D-glutamate--2,6-diaminopimelate ligase, gene murE (BMEI0574), UniProt Q8YI71, EC 6.3.2.13
  UDP-N-acetyl-alpha-D-muramoyl-L-alanyl-D-glutamate + meso-2,6-diaminopimelate + ATP = UDP-N-acetyl-alpha-D-muramoyl-L-alanyl-gamma-D-glutamyl-meso-2,6-diaminopimelate + ADP + phosphate + H(+) [RHEA:23676]
  Cofactors: Mg(2+)
  Location: Cytoplasm
  Function: Catalyzes the addition of meso-diaminopimelic acid to the nucleotide precursor UDP-N-acetylmuramoyl-L-alanyl-D-glutamate (UMAG) in the biosynthesis of bacterial cell-wall peptidoglycan.
  Evidence for the pathway: by sequence model
Member: UDP-N-acetylglucosamine--N-acetylmuramyl-(pentapeptide) pyrophosphoryl-undecaprenol N-acetylglucosamine transferase, gene murG (BMEI0579), UniProt Q8YI66, EC 2.4.1.227
  di-trans,octa-cis-undecaprenyl diphospho-N-acetyl-alpha-D-muramoyl-L-alanyl-D-glutamyl-meso-2,6-diaminopimeloyl-D-alanyl-D-alanine + UDP-N-acetyl-alpha-D-glucosamine = di-trans,octa-cis-undecaprenyl diphospho-[N-acetyl-alpha-D-glucosaminyl-(1->4)]-N-acetyl-alpha-D-muramoyl-L-alanyl-D-glutamyl-meso-2,6-diaminopimeloyl-D-alanyl-D-alanine + UDP + H(+) [RHEA:31227]
  Location: Cell inner membrane; Peripheral membrane protein; Cytoplasmic side
  Evidence for the pathway: by sequence model
Member: Glutamate racemase, gene murI (BMEI0795), UniProt P63631, EC 5.1.1.3
  L-glutamate = D-glutamate [RHEA:12813]
  Function: Provides the (R)-glutamate required for cell wall biosynthesis.
  Evidence for the pathway: by sequence model
